Pathway: Siderophore biosynthesis
Organism: Kluyveromyces lactis (strain ATCC 8585 / CBS 2359 / DSM 70799 / NBRC 1267 / NRRL Y-1140 / WM37) (Yeast) (Candida sphaerica)

Class: Siderophore biosynthesis

Member: Cyclodipeptide synthase PUL1, gene PUL1 (KLLA0C19184g), UniProt Q6CSN3, EC 6.-.-.-
  Function: Cyclodipeptide synthase; part of the PUL gene cluster that mediates the formation of pulcherrimin, a red iron-containing pigment composed of two cyclized and modified leucine molecules that acts as a siderophore, a chelator that binds iron outside the cell for subsequent uptake (PubMed:30297402, PubMed:38140959). Two leucine molecules are cyclized by the cyclodipeptide synthase PUL1, and the resulting diketopiperazine is oxidized by the cytochrome P450 monooxygenase PUL2 to generate pulcherriminic acid (PA), which can then spontaneously bind iron to form pulcherrimin (PubMed:38140959).
  Evidence for the pathway: experimental (PMID:30297402, PMID:38140959)
Member: Cytochrome P450 monooxygenase PUL2, gene PUL2 (KLLA0C19206g), UniProt Q6CSN2, EC 1.-.-.-
  Cofactors: heme
  Location: Membrane; Single-pass membrane protein
  Function: Cytochrome P450 monooxygenase; part of the PUL gene cluster that mediates the formation of pulcherrimin, a red iron-containing pigment composed of two cyclized and modified leucine molecules that acts as a siderophore, a chelator that binds iron outside the cell for subsequent uptake (PubMed:30297402, PubMed:38140959). Two leucine molecules are cyclized by the cyclodipeptide synthase PUL1, and the resulting diketopiperazine is oxidized by the cytochrome P450 monooxygenase PUL2 to generate pulcherriminic acid (PA), which can then spontaneously bind iron to form pulcherrimin (PubMed:38140959).
  Evidence for the pathway: experimental (PMID:30297402, PMID:38140959)
